Ortholog: abi gene family member 3
KEGG ortholog K23710
Symbol: ABI3

[Functional classification]
* KEGG Orthology (KO) > Brite Hierarchies > Protein families: signaling and cellular processes > Domain-containing proteins not elsewhere classified
* Domain-containing proteins not elsewhere classified > Src homology (SH) domain-containing proteins > Other SH2 and SH3-containing proteins

[Genes in model organisms]
* Homo sapiens (human): ABI3
* Mus musculus (house mouse): Abi3
* Rattus norvegicus (rat): Abi3
* Danio rerio (zebrafish): abi3b, abi3a

[References]
* Miyazaki K et al. Isolation and characterization of a novel human gene (NESH) which encodes a putative signaling molecule similar to e3B1 protein. Biochim Biophys Acta 1493:237-41 (2000) doi:10.1016/s0167-4781(00)00158-5
